Reaction: angiotensin I + a cleaved angiotensinogen = Angiotensinogen
Not balanced or not checked.
Compounds:
- angiotensin I (MNXM10710; chebi:147350), C62H89N17O14, charge 0, SMILES CC[C@H](C)[C@H](NC(=O)[C@H](CC1=CC=C(O)C=C1)NC(=O)[C@@H](NC(=O)[C@H](CCCNC(N)=[NH2+])NC(=O)[C@@H]([NH3+])CC(=O)[O-])C(C)C)C(=O)N[C@@H](CC1=CN=CN1)C(=O)N1CCC[C@H]1C(=O)N[C@@H](CC1=CC=CC=C1)C(=O)N[C@@H](CC1=CNC=N1)C(=O)N[C@@H](CC(C)C)C(=O)[O-]
- a cleaved angiotensinogen (MNXM16740; metacycM:Cleaved-Angiotensinogen)
- Angiotensinogen (MNXM16082; chebi:2720)

The same reaction in each source database:
- ModelSEED: Angiotensinogens = Angiotensin I + Cleaved-Angiotensinogen

Names: renin; 3.4.23.15-RXN.c; angiotensin-forming enzyme; angiotensinogenase
EC numbers: 3.4.23.15 (renin)
Source identifiers: ModelSEED rxn18132
MetaNetX MNXR174471
